MNXR198808: Riboflavin kinase

Reaction: FMN + ADP = 2 H(+) + riboflavin + ATP
Mass and charge balanced.
EC numbers: 2.7.1.26 (riboflavin kinase)

The same reaction in each source database:
- BiGG RBFK (Riboflavin kinase): ADP C10H12N5O10P2 + FMN C17H19N4O9P + H+ = ATP C10H12N5O13P3 + Riboflavin C17H20N4O6
- BiGG RBFK_1 (Riboflavin kinase): ADP C10H12N5O10P2 + FMN C17H19N4O9P = ATP C10H12N5O13P3 + Riboflavin C17H20N4O6
- BiGG RBFK_h (Riboflavin kinase): ADP C10H12N5O10P2 + H+ + FMN C17H19N4O9P = ATP C10H12N5O13P3 + Riboflavin C17H20N4O6
- BiGG RBFKm (Riboflavin kinase mitochondrial): ADP C10H12N5O10P2 + FMN C17H19N4O9P + H+ = ATP C10H12N5O13P3 + Riboflavin C17H20N4O6
- KEGG R00549 (ATP:riboflavin 5'-phosphotransferase): ATP + Riboflavin <=> ADP + FMN
- SABIO-RK 277: ATP + Riboflavin = ADP + Riboflavin-5-phosphate
- ModelSEED rxn00392 (ATP:riboflavin 5'-phosphotransferase; FK; R00549; RFK; Riboflavin kinase; flavokinase; riboflavin kinase; riboflavinkinase): ATP + Riboflavin = ADP + FMN
- ModelSEED rxn20779 (riboflavin kinase; ATP:riboflavin 5'-phosphotransferase; FK; RFK; RIBOFLAVINKIN-RXN.m; Riboflavin kinase; flavokinase; riboflavinkinase): ATP + Riboflavin = ADP + FMN
- ModelSEED rxn32424 (RIBOFLAVINKIN-RXN.d; ATP:riboflavin 5'-phosphotransferase; FK; RFK; Riboflavin kinase; flavokinase; riboflavin kinase; riboflavinkinase): ATP + Riboflavin = ADP + FMN
- VMH RBFK: ATP + Riboflavin => h + ADP + FMN
